MNXR194348: reaction in the MetaNetX namespace

Reaction: 1-hexadecanoyl-2-(9Z,12Z-octadecadienoyl)-sn-glycero-3-phosphocholine + 1-(9Z-octadecenoyl)-sn-glycero-3-phosphate = 1-hexadecanoyl-sn-glycero-3-phosphocholine + 1-(9Z)-octadecenoyl-2-(9Z,12Z)-octadecadienoyl-sn-glycero-3-phosphate
Mass and charge balanced.
Compounds:
- 1-hexadecanoyl-2-(9Z,12Z-octadecadienoyl)-sn-glycero-3-phosphocholine (MNXM1107143; chebi:73002), C42H80NO8P, charge 0, SMILES CCCCC/C=C\C/C=C\CCCCCCCC(=O)O[C@H](COC(=O)CCCCCCCCCCCCCCC)COP(=O)([O-])OCC[N+](C)(C)C
- 1-(9Z-octadecenoyl)-sn-glycero-3-phosphate (MNXM734215; chebi:74544), C21H39O7P, charge -2, SMILES CCCCCCCC/C=C\CCCCCCCC(=O)OC[C@@H](O)COP(=O)([O-])[O-]
- 1-hexadecanoyl-sn-glycero-3-phosphocholine (MNXM1107742; chebi:72998), C24H50NO7P, charge 0, SMILES CCCCCCCCCCCCCCCC(=O)OC[C@@H](O)COP(=O)([O-])OCC[N+](C)(C)C
- 1-(9Z)-octadecenoyl-2-(9Z,12Z)-octadecadienoyl-sn-glycero-3-phosphate (MNXM66670; chebi:74563), C39H69O8P, charge -2, SMILES CCCCC/C=C\C/C=C\CCCCCCCC(=O)O[C@H](COC(=O)CCCCCCC/C=C\CCCCCCCC)COP(=O)([O-])[O-]

The same reaction in each source database:
- Rhea 65036: 1-hexadecanoyl-2-(9Z,12Z-octadecadienoyl)-sn-glycero-3-phosphocholine + 1-(9Z-octadecenoyl)-sn-glycero-3-phosphate = 1-(9Z)-octadecenoyl-2-(9Z,12Z)-octadecadienoyl-sn-glycero-3-phosphate + 1-hexadecanoyl-sn-glycero-3-phosphocholine
